actinomycin D biosynthesis (MetaCyc pathway; reactions matched in BKMS-react)

1. ATP + 3-hydroxy-4-methylanthranilate = diphosphate + 3-hydroxy-4-methylanthranilyl-adenylate
   enzyme: 3-hydroxy-4-methylanthranilate adenylyltransferase (EC 2.7.7.97)
   note: natural substrates
   ids: MetaCyc RXN-17074; BRENDA BR51894
2. 3-hydroxy-4-methyl-anthranilate pentapeptide lactone + dioxygen = actinomycin D + H2O
   enzyme: o-aminophenol oxidase (EC 1.10.3.4)
   note: natural substrates, generic
   ids: MetaCyc RXN-17067
3. S-adenosyl-L-methionine + 3-hydroxy-4-methyl-anthranilyl-L-threonyl-D-valyl-[AcmD acyl-carrier protein] + L-valine + L-proline + glycine + ATP = 3-hydroxy-4-methyl-anthranilate pentapeptide lactone + S-adenosyl-L-homocysteine + holo-[AcmD acyl-carrier protein] + ADP + phosphate + H+
   enzyme:  (EC 6.3.1)
   note: natural substrates, generic, protein
   ids: MetaCyc RXN-17073
4. 3-hydroxy-4-methyl-anthranilyl-[AcmD acyl-carrier protein] + L-threonine + L-valine + ATP = 3-hydroxy-4-methyl-anthranilyl-L-threonyl-D-valyl-[AcmD acyl-carrier protein] + ADP + phosphate + H+
   enzyme:  (EC 6.3.1)
   note: natural substrates, generic, protein
   ids: MetaCyc RXN-17076
5. 3-hydroxy-4-methylanthranilyl-adenylate + holo-[AcmD acyl-carrier protein] = 3-hydroxy-4-methyl-anthranilyl-[AcmD acyl-carrier protein] + AMP + H+
   enzyme: no enzyme assigned
   note: natural substrates, generic, protein
   ids: MetaCyc RXN-17075
Gene names in square brackets are Swiss-Prot proteins with that EC number.